Automatic matches of the figure's words to Homo sapiens gene names (unchecked): MAPK14, MAPK3, MAPK8, MAPK11, MAPK13, MAPK12, MAPK1, MAPK9, MAPK10, MYC, JUN, BCL2A1, MUC1

Caption: Graphic abstract of miR-140-5p/MUC1/BCL2A1/MAPK axis in TNBC.
Paper: MiR-140-5p inhibits cell proliferation and metastasis by regulating MUC1 via BCL2A1/MAPK pathway in triple negative breast cancer. Bofan Yu, et al. Cell Cycle. 2019;18(20):2641-2650. PMC6773222, Figure 6
Pathway figure: Graphic abstract of miR-140-5p/MUC1/BCL2A1/MAPK axis in TNBC
